tyrosine decarboxylase
KEGG ortholog K22329
Symbol: TDC-1
EC: 4.1.1.25

Pathways
* Tyrosine metabolism (map00350)
* Metabolic pathways (map01100)

Functional classification
* Enzymes > 4. Lyases > 4.1  Carbon-carbon lyases > 4.1.1  Carboxy-lyases > 4.1.1.25  tyrosine decarboxylase

Genes in model organisms
* Drosophila melanogaster (fruit fly): Tdc2
* Caenorhabditis elegans (nematode): tdc-1

Cross-references
* GO: 0004837

References
* Alkema MJ et al. Tyramine Functions independently of octopamine in the Caenorhabditis elegans nervous system. Neuron 46:247-60 (2005) doi:10.1016/j.neuron.2005.02.024
